MSA1 (SGD:S000005592)
Organism: Saccharomyces cerevisiae S288C
Type: Gene Ontology causal activity model

Annotated activities:
- MSA1 has no recorded molecular function [no data found: GO_REF:0000015]
- MSA1 acts in regulation of transcription by RNA polymerase II (part of G1/S transition of mitotic cell cycle) [physical interaction: PMID 18160399]
- MSA1 acts in traversing start control point of mitotic cell cycle [genetic interaction: PMID 18160399]
Other statements:
- MSA1 (located in cytoplasm) [direct assay: PMID 19520826]
- MSA1 (located in nucleus) [direct assay: PMID 19520826]